Pathway figure: Netrin-1 in acute lung injury
Paper: The Role of Macrophage-Derived Netrin-1 in Inflammatory Diseases. Yi Wu, et al. Biomolecules. 2025 Jul;15(7). PMC12293065, F5
Automatic matches of the figure's words to Homo sapiens gene names (unchecked): TLR4, CCL2, HIF1A, NTN1

Caption: The role of netrin-1 in acute lung injury. When local inflammation occurs, the NF-κB pathway is activated, inhibiting the transcription of NTN1 and increasing the recruitment of monocytes and neutrophils. Meanwhile, the expression of CCL2 in macrophages increased, and NK cells were recruited. (↑: increased; ↓: decreased.)
